Receptor: Cadm2
Organism: Mus musculus
Protein name: Cell adhesion molecule 2

Ligands in cell-cell communication lists:
1. Cadm1 (Cell adhesion molecule 1): listed by ConnectomeDB2025; inferred from the human pair; PMID 30131958
2. Cadm2 (Cell adhesion molecule 2): listed by ConnectomeDB2025; inferred from the human pair; PMID 30131958
3. Cadm3 (Cell adhesion molecule 3): listed by ConnectomeDB2025; inferred from the human pair; PMID 30131958
4. Cadm4 (Cell adhesion molecule 4): listed by ConnectomeDB2025; inferred from the human pair; PMID 30131958